trehalose degradation V (MetaCyc pathway; reactions matched in BKMS-react)

- alpha,alpha-trehalose phosphorylase (configuration-retaining) (EC 2.4.1.231): alpha,alpha-trehalose + phosphate = alpha-D-glucose + alpha-D-glucose 1-phosphate
   note: natural substrates
   ids: KEGG R07265; MetaCyc RXN-4441; SABIO-RK 7152; BRENDA BR48051
- glucokinase (EC 2.7.1.2) [Saccharomyces cerevisiae S288C EMI2, GLK1; Escherichia coli K-12 glk; Bacillus subtilis subsp. subtilis str. 168 glcK]; fructokinase (EC 2.7.1.4) [Escherichia coli K-12 mak; Arabidopsis thaliana At2g31390, At1g06030, At1g06020, At3g59480, At4g10260, At1g66430, At5g51830, At1g50390; Bacillus subtilis subsp. subtilis str. 168 gmuE]; allose kinase (EC 2.7.1.55) [Escherichia coli K-12 alsK]; N-acetylglucosamine kinase (EC 2.7.1.59) [Homo sapiens NAGK; Mus musculus Nagk; Saccharomyces cerevisiae S288C NGK1; Escherichia coli K-12 nagK]; N-acylmannosamine kinase (EC 2.7.1.60) [Homo sapiens GNE, NAGK; Mus musculus Gne, Nagk; Escherichia coli K-12 nanK]; glucose-6-phosphatase (EC 3.1.3.9) [Homo sapiens G6PC1, G6PC2, G6PC3; Mus musculus G6pc1, G6pc2, G6pc3]; hexokinase (EC 2.7.1.1) [Homo sapiens HKDC1, HK1, HK2, HK3, GCK; Mus musculus Hkdc1, Hk1, Hk2, Hk3, Gck; Saccharomyces cerevisiae S288C HXK1, HXK2; Arabidopsis thaliana HXK1, HXK2, HXK3, At3g20040, At1g47840, At4g37840]: ATP + alpha-D-glucose = ADP + D-glucose 6-phosphate
   note: natural substrates
   ids: KEGG R00299; MetaCyc GLUCOKIN-RXN; SABIO-RK 6915,793,9175; BRENDA BR47759,BS452237
- phosphoglucosamine mutase (EC 5.4.2.10) [Escherichia coli K-12 glmM; Bacillus subtilis subsp. subtilis str. 168 glmM]; phosphoglucomutase (alpha-D-glucose-1,6-bisphosphate-dependent) (EC 5.4.2.2) [Homo sapiens PGM1, PGM2; Mus musculus Pgm1, Pgm2; Saccharomyces cerevisiae S288C PGM1, PGM2; Escherichia coli K-12 pgm; Arabidopsis thaliana At1g23190, At1g70730, PGMP; Bacillus subtilis subsp. subtilis str. 168 pgcA]; phosphoacetylglucosamine mutase (EC 5.4.2.3) [Homo sapiens PGM3; Mus musculus Pgm3; Saccharomyces cerevisiae S288C PCM1; Arabidopsis thaliana DRT101]; phosphoglucomutase (glucose-cofactor) (EC 5.4.2.5); phosphomannomutase (EC 5.4.2.8) [Homo sapiens PMM1, PMM2; Mus musculus Pmm1, Pmm2; Saccharomyces cerevisiae S288C SEC53; Escherichia coli K-12 manB; Arabidopsis thaliana PMM]: alpha-D-glucose 1-phosphate = D-glucose 6-phosphate
   note: natural substrates
   ids: KEGG R08639; MetaCyc PHOSPHOGLUCMUT-RXN,RXN-16999; SABIO-RK 12817,7674; BRENDA BR18,BS1162
Gene names in square brackets are Swiss-Prot proteins with that EC number.